CPD-12087 (cpd23227) in ModelSEED biochemistry

formula C17H32N4O9PR2S2, charge 1; SMILES *[NH2+][C@@H](COP(=O)([O-])OCC(C)(C)[C@@H](O)C(=O)NCCC(=O)NCCSC(=O)[C@@H]([NH3+])CS)C(*)=O

Synonyms: Cysteinyl-cysteinyl-carrier-proteins; L-cysteinyl-HlmE; L-cysteinyl-PchE; L-cysteinyl-PchF; O-[S-(L-cysteinyl)pantetheine-4'-phosphoryl]-L-serine residue; an L-cysteinyl-[HlmE non-ribosomal peptide synthetase]; an L-cysteinyl-[L-cysteinyl-carrier protein]; an L-cysteinyl-[PchE non-ribosomal peptide synthase]

MetaCyc CPD-12087, Cysteinyl-cysteinyl-carrier-proteins, L-cysteinyl-HlmE; ChEBI 144926

Formed in:
- cysteine-AMP + PchF <=> AMP + H+ + CPD-12087 (rxn21410)
- ATP + L-Cysteine + ACP <=> PPi + AMP + CPD-12087 (rxn43762)
- ACP + cysteine-AMP <=> AMP + H+ + CPD-12087 (rxn46070)
Consumed in:
- CPD-12087 + CPD-12088 <=> H2O + H+ + CPD-12089 + PchE (rxn21412)
- CPD-12087 + Salicyl-PchE <=> H+ + PchE (rxn46592)
- Acceptor + CPD-12087 <=> Donor-H2 + 2-Amino-3-sulfanylprop-2-enoate-HlmE (rxn48288)
- 2,3-dihydroxybenzoate-VibB + CPD-12087 <=> ACP + DHB-cysteinyl-Cysteinyl-Carrier-Proteins (rxn48560)
- CPD-12087 + a (1R,2S)-2-methylcyclopropane-1-carboxyl-ACPI domain within [CurA pks] <=> H2O + H+ + a holo ACPI domain within [CurA pks] + a 2-[(1R,2S)-2-methylcyclopropyl]-4,5-dihydro-1,3-thiazole-4-carboxyl--[L-cysteinyl-carrier protein] (rxn57865)
- 4 NADPH + 6 H+ + 6 Malonyl-CoA + CPD-12087 + Polyketide-ACP-Proteins + a D-alanyl-[D-alanyl carrier protein] + an S-adenosyl-L-methionine-[ S-adenosyl-L-methionyl-carrier protein] <=> 4 H2O + 4 NADP + 6 CoA + 6 CO2 + S-Adenosyl-homocysteine + 3 [peptidyl-carrier protein] group + leinamycin biosynthesis intermediate 1 (rxn59448)